otomp (ZFIN:ZDB-GENE-040709-1)
GO-CAM causal activity model. Organism: Danio rerio.

Annotated activities:
- otomp acts causally upstream of or within otolith development [PMID 15905077]